Reaction: Protein N-phosphohistidine + Glucose <-> Protein histidine + Glucose 6-phosphate (SABIO-RK)

Enterococcus faecalis: protein-Npi-phosphohistidine---D-glucose phosphotransferase (EC 2.7.1.199). Source: The bacterial phosphoenolpyruvate dependent phosphotransferase system (PTS): solubilisation and kinetic parameters of the glucose-specific membrane bound enzyme II component of Streptococcus faecalis (PMID 6769709).
  Protein N-phosphohistidine + Glucose => Protein histidine + Glucose 6-phosphate; 25 °C; concentration(Glucose) 0.0014 M, Km(Glucose) 4e-05 M, concentration(Protein N-phosphohistidine) 1.77e-05 M, Km(Protein N-phosphohistidine) 3.2e-06 M
  Protein N-phosphohistidine + Glucose => Glucose 6-phosphate + Protein histidine; inhibited by D-Mannose; rate law Competitive inhibition; 25 °C; concentration(Glucose) 0.0014 M, concentration(Protein N-phosphohistidine) 1.77e-05 M, Ki(D-Mannose) 0.0001 M
  Protein N-phosphohistidine + Glucose => Protein histidine + Glucose 6-phosphate; inhibited by 5-Thioglucose; rate law Competitive inhibition; 25 °C; Ki(5-Thioglucose) 0.00062 M, concentration(Glucose) 0.0014 M, concentration(Protein N-phosphohistidine) 1.77e-05 M
  Protein N-phosphohistidine + Glucose => Protein histidine + Glucose 6-phosphate; cofactor Galactose 6-phosphate; rate law Ping Pong; 25 °C; Km(Galactose 6-phosphate) 0.00015 M, concentration(Protein N-phosphohistidine) 1.77e-05 M, concentration(Glucose) 0.002 M, concentration(Galactose 6-phosphate) 0.000125 to 0.004 M